A compound

[Properties]
  Formula: C16H14O5
  Exact mass: 286.0841
  Mol weight: 286.28

[Reactions]
  Medicarpin + NADP+ + H2O <=> this compound + NADPH + H+ (R02915)
  2'-Hydroxyformononetin + NADPH + H+ <=> this compound + NADP+ (R06562, EC 1.3.1.45)
  this compound <=> Medicarpin (R06565)
  this compound + NADPH + H+ <=> 7,2'-Dihydroxy-4'-methoxy-isoflavanol + NADP+ (R07737, EC 1.1.1.348)

[Pathways]
  Isoflavonoid biosynthesis (map00943)
  Metabolic pathways (map01100)
  Biosynthesis of secondary metabolites (map01110)

[Modules]
  Pterocarpan biosynthesis, daidzein => medicarpin (M00942)

[Classification]
  Lipids > PK  Polyketides > PK12 Flavonoids > PK1205 Isoflavonoids
  Phytochemical compounds > Flavonoids > Isoflavonoids > Isoflavanones

The compound described above: (-)-Vestitone
KEGG compound C00786
Also called: Vestitone

[Cross-references]
  CAS: 158112-50-6
  PubChem: 4044
  KNApSAcK: C00002584
  NIKKAJI: J19.190F
